Signaling pathway of geniposide in improving myocardial injury
Geniposide from Gardenia jasminoides var. radicans Makino Attenuates Myocardial Injury in Spontaneously Hypertensive Rats via Regulating Apoptotic and Energy Metabolism Signalling Pathway. Ying Hou, et al. Drug Des Devel Ther. 2021;15:949-962. PMC7937395, F8

Text mining of the figure suggests these Homo sapiens genes: PRKAG2, PRKAA1, PRKAA2, PRKAB1, PRKAB2, PRKAG1, PRKAG3, SIRT1, FOXO1, MAPK14, MAPK11, MAPK13, MAPK12, BCL2L1, BAX
